ompR-envZ
Escherichia coli K-12 MG1655, RegulonDB 14.5

Location: 3534516-3536584, reverse strand
Promoter sequences: the transcription start is the capital letter

Genes in order:
1. ompR (b3405): DNA-binding transcriptional dual regulator OmpR
2. envZ (b3404): sensor histidine kinase EnvZ

Transcription units:
- ompR, envZ, from promoter ompRp2 (sigma70), start -101 from ompR, sequence tcaataatgtttcgccgaataaattgtatacttaagctgctgtttaatatgctttgtaacAatttaggctgaaattcatac; activated by CRP-cyclic-AMP; ends at a mapped terminator. Weak evidence, PMID 2997120, 3294816, 3536870, 17426813.
- ompR, envZ, from promoter ompRp1 (sigma70), start -123 from ompR, sequence taacgtgatcatatcaacagaatcaataatgtttcgccgaataaattgtatacttaagctGctgtttaatatgctttgtaa; repressed by IHF, CRP-cyclic-AMP; ends at a mapped terminator. Weak evidence, PMID 2997120, 3294816, 3536870, 17426813.
- ompR, envZ, from promoter ompRp3 (sigma70), start -55 from ompR, sequence atatgctttgtaacaatttaggctgaaattcataccagatttagctggtgacgaacgtgaGcttttttaagaatacacgct; activated by CRP-cyclic-AMP; ends at a mapped terminator. Weak evidence, PMID 2997120, 3294816, 3536870, 17426813.
- ompR, envZ, from promoter ompRp4 (sigma70), start -171 from ompR, sequence tcatctcgttgattccctttgtctgtttgataatgcgcacattgggtataacgtgatcatAtcaacagaatcaataatgtt; repressed by CRP-cyclic-AMP; ends at a mapped terminator. Weak evidence, PMID 2997120, 3294816, 3536870, 17426813.
